MNXR113893: (5S)-5-amino-3-oxohexanoate:acetyl-CoA ethylamine transferase

Reaction: acetyl-CoA + (5S)-5-amino-3-oxohexanoate = acetoacetate + (3S)-3-aminobutanoyl-CoA
Mass and charge balanced.
EC numbers: 2.3.1.247 ((5S)-5-amino-3-oxohexanoate:acetyl-CoA ethylamine transferase)

The same reaction in each source database:
- KEGG R10564 ((5S)-5-amino-3-oxohexanoate:acetyl-CoA ethylamine transferase): (S)-5-Amino-3-oxohexanoic acid + Acetyl-CoA <=> L-3-Aminobutyryl-CoA + Acetoacetate
- MetaCyc R125-RXN: (S)-5-amino-3-oxohexanoate + acetyl-CoA <=> (S)-3-aminobutanoyl-CoA + acetoacetate
- Rhea 31555: (5S)-5-amino-3-oxohexanoate + acetyl-CoA = (3S)-3-aminobutanoyl-CoA + acetoacetate
- ModelSEED rxn20665 (R125-RXN.c): Acetyl-CoA + (S)-5-Amino-3-oxohexanoate = Acetoacetate + 3-Aminobutanoyl-CoA
- ModelSEED rxn40325: Acetyl-CoA + (S)-5-Amino-3-oxohexanoate = Acetoacetate + L-3-Aminobutyryl-CoA
- VMH 5A3OHEXCLE: Acetyl-CoA + 3-keto-5-aminohexanoate => L-3-Aminobutyryl-CoA + Acetoacetate
